Regulon: PhnF regulon
Organism: Agrobacterium tumefaciens str. C58 (Cereon)
Source: RegPrecise 3
Regulator type: Transcription factor
Regulation mode: repressor
Size: 8 genes in 2 operons
Method: comparative genomics reconstruction; positions are relative to the first gene's start codon
Biological process: Phosphonate utilization
Regulator family: GntR/Others
Regulator locus tag: Atu0182
Regulog: PhnF - Rhizobiales

Regulated operons:
- phnF. Site: ATGTCTATTGATATAGACAA at -69 (score 6.4). Genes: phnF (Atu0182): Transcriptional regulator for phosphonate utilization, GntR family.
- phnG-phnH-phnI-phnJ-phnK-phnL-phnO. Site: TTGTCTATATCAATAGACAT at -33 (score 6.4). Genes: phnG (Atu0181): Methylphosphonate degradation complex, carbon-phosphorus lyase subunit PhnG; phnH (Atu0180): Methylphosphonate degradation complex, carbon-phosphorus lyase subunit PhnH; phnI (Atu0179): Methylphosphonate degradation complex, carbon-phosphorus lyase subunit PhnI; phnJ (Atu0178): Methylphosphonate degradation complex, carbon-phosphorus lyase subunit PhnJ; phnK (Atu0177): Methylphosphonate degradation complex, carbon-phosphorus lyase subunit PhnK; phnL (Atu0176): Methylphosphonate degradation complex, carbon-phosphorus lyase subunit PhnL; phnO (Atu0175): Aminoalkylphosphonic acid N-acetyltransferase.
